Ortholog: copal-8-ol diphosphate hydratase
KEGG ortholog K20516
Symbol: CLS
EC: 4.2.1.133

[Reactions catalysed]
  Copal-8-ol diphosphate <=> Geranylgeranyl diphosphate + H2O (R09967)

[Pathways]
  Diterpenoid biosynthesis (map00904)
  Biosynthesis of secondary metabolites (map01110)

[Functional classification]
  Enzymes > 4. Lyases > 4.2  Carbon-oxygen lyases > 4.2.1  Hydro-lyases > 4.2.1.133  copal-8-ol diphosphate hydratase

[References]
  Falara V et al. A copal-8-ol diphosphate synthase from the angiosperm Cistus creticus subsp. creticus is a putative key enzyme for the formation of pharmacologically active, oxygen-containing labdane-type diterpenes. Plant Physiol 154:301-10 (2010) doi:10.1104/pp.110.159566
